A KEGG ortholog group

This ortholog is myelin protein zero-like protein 3.
KEGG ortholog K27317
Symbol: MPZL3

[Genes in model organisms]
* Homo sapiens (human): MPZL3
* Rattus norvegicus (rat): Mpzl3
